Type: small molecule
Organism: Homo sapiens

Curated causal relations that act on it:
- ECHS1 (Enoyl-CoA hydratase, mitochondrial) up-regulates the quantity of [this small molecule] by chemical modification.
  Evidence (PMID 40804397; Homo sapiens): The ECHS1 (short-chain enoyl-CoA hydratase 1) gene is critical for mitochondrial fatty acid β-oxidation and branched-chain amino acid metabolism. In particular, enzymatic assays and molecular characterization from the late 20th to early 21st century confirmed that ECHS1 catalyzes the hydration of short-chain enoyl-CoA, a key step in mitochondrial β-oxidation, essential for metabolic stability.
- trans-dec-2-enoyl-CoA (small molecule) up-regulates the quantity of [this small molecule] as its precursor.
  Evidence (PMID 40804397; Homo sapiens): The ECHS1 (short-chain enoyl-CoA hydratase 1) gene is critical for mitochondrial fatty acid β-oxidation and branched-chain amino acid metabolism. In particular, enzymatic assays and molecular characterization from the late 20th to early 21st century confirmed that ECHS1 catalyzes the hydration of short-chain enoyl-CoA, a key step in mitochondrial β-oxidation, essential for metabolic stability.
- HADH (Hydroxyacyl-coenzyme A dehydrogenase, mitochondrial) down-regulates the quantity of [this small molecule] by chemical modification.
  Evidence (PMID 16176262; Homo sapiens): 3-Hydroxyacyl-CoA dehydrogenase (HAD) functions in mitochondrial fatty acid beta-oxidation by catalyzing the oxidation of straight chain 3-hydroxyacyl-CoAs.

Regulated entity: (S)-3-hydroxydecanoyl-CoA
Identifier: CHEBI:28325